MNXR150502: S-adenosylmethionine:diacylglycerylhomoserine N-methyltransferase (diacylglyceryl-N,N,N-trimethylhomoserine-forming)

Reaction: 3 S-adenosyl-L-homocysteine (MNXM1102167) + 3 H(+) (MNXM1) + Diacylglyceryl-N,N,N-trimethylhomoserine (MNXM731650) = 3 S-adenosyl-L-methionine (MNXM1363767) + Diacylglycerylhomoserine (MNXM726815)
Mass and charge balanced.

The same reaction in each source database:
- KEGG R09073 (S-adenosylmethionine:diacylglycerylhomoserine N-methyltransferase (diacylglyceryl-N,N,N-trimethylhomoserine-forming)): Diacylglycerylhomoserine + 3 S-Adenosyl-L-methionine <=> Diacylglyceryl-N,N,N-trimethylhomoserine + 3 S-Adenosyl-L-homocysteine
- ModelSEED rxn15943 (S-adenosylmethionine:diacylglycerylhomoserine N-methyltransferase (diacylglyceryl-N,N,N-trimethylhomoserine-forming); R09073): 3 S-Adenosyl-L-methionine + Diacylglycerylhomoserine = 3 S-Adenosyl-homocysteine + 3 H+ + Diacylglyceryl-N,N,N-trimethylhomoserine
